Organism: Lactococcus lactis subsp. cremoris (strain SK11)

Member: Acyl carrier protein, gene acpP (LACR_0822), UniProt Q030J7
  Location: Cytoplasm
  Function: Carrier of the growing fatty acid chain in fatty acid biosynthesis.
  Evidence for the pathway: by sequence model
Member: Beta-ketoacyl-[acyl-carrier-protein] synthase III, gene fabH (LACR_0821), UniProt Q030J8, EC 2.3.1.180
  malonyl-[ACP] + acetyl-CoA + H(+) = 3-oxobutanoyl-[ACP] + CO2 + CoA [RHEA:12080]
  Location: Cytoplasm
  Evidence for the pathway: by sequence model

Pathway: fatty acid biosynthesis (lipid metabolism) in Lactococcus lactis subsp. cremoris (strain SK11).
